28-O-caffeoyl betulin
Rattus norvegicus, Comparative Toxicogenomics Database, MeSH C000597780

28-O-caffeoyl betulin results in decreased expression of protein:
- Il1b, Ptgs2, Tnf (PMID 25626516)

Effects on cell and tissue processes:
- 28-O-caffeoyl betulin results in decreased astrocyte activation involved in immune response, in Brain, Astrocytes (PMID 25626516)
- 28-O-caffeoyl betulin results in decreased cell activation involved in immune response, in Brain, Microglia (PMID 25626516)
- 28-O-caffeoyl betulin results in increased negative regulation of acute inflammatory response to non-antigenic stimulus, in Brain (PMID 25626516)
